ATX and the Akt/Bad pathway mediating anti-apoptotic signals and alleviating early brain injury after subarachnoid hemorrhage (SAH)
Astaxanthin Alleviates Early Brain Injury Following Subarachnoid Hemorrhage in Rats: Possible Involvement of Akt/Bad Signaling. Xiang-Sheng Zhang, et al. Mar Drugs. 2014 Aug;12(8):4291-4310. PMC4145317, F8

Schematic illustration of ATX and the Akt/Bad pathway mediating anti-apoptotic signals and alleviating early brain injury after subarachnoid hemorrhage (SAH).
